Drug: Motexafin gadolinium (USAN)
KEGG drug D05080
Also called: Xcytrin (TN)

[Properties]
* Formula: C48H66N5O10. (C2H3O2)2. Gd. xH2O

[Efficacy]
* Antineoplastic

[Comment]
* Chemical structure group: DG02896

[Cross-references]
* CAS: 156436-89-4
* PubChem: 47206807
